Organism: Homo sapiens
Source: CellChatDB v2

Ligand -> receptor pairs (+ joins subunits):
1. NPB -> NPBWR1 (secreted signaling; KEGG: hsa04080)
2. NPW -> NPBWR1 (secreted signaling; KEGG: hsa04080)

Ligand-side genes: NPB (Neuropeptide B); NPW (Neuropeptide W)
Receptor genes: NPBWR1 (Neuropeptides B/W receptor type 1)

Signalling family: NPW-B signalling